A KEGG ortholog group

Functional classification
KEGG Orthology (KO) > Brite Hierarchies > Protein families: signaling and cellular processes > Transporters
Transporters > Other transporters > Electrochemical potential-driven transporters

This ortholog is lactate permease.
KEGG ortholog K03303
Symbol: lutP, lctP

Genes in model organisms
Bacillus subtilis subsp. subtilis 168: lctP, yvfH
Pseudomonas aeruginosa PAO1: lldP

Cross-references
COG: COG1620
TC: 2.A.14

References
Chai Y et al. A widely conserved gene cluster required for lactate utilization in Bacillus subtilis and its involvement in biofilm formation. J Bacteriol 191:2423-30 (2009) doi:10.1128/JB.01464-08
Pinchuk GE et al. Genomic reconstruction of Shewanella oneidensis MR-1 metabolism reveals a previously uncharacterized machinery for lactate utilization. Proc Natl Acad Sci U S A 106:2874-9 (2009) doi:10.1073/pnas.0806798106
